Drug: Olmutinib hydrochloride (USAN)
KEGG drug D11115

Properties:
Formula: C26H26N6O2S. 2HCl
Exact mass: 558.1372
Mol weight: 559.51

Efficacy:
Antineoplastic, Receptor tyrosine kinase inhibitor

Targets:
EGFR

Pathways of the targets:
MAPK signaling pathway (hsa04010)
ErbB signaling pathway (hsa04012)
Pathways in cancer (hsa05200)

Class:
Antineoplastic
DG01918  Tyrosine kinase inhibitor
DG01917  Receptor tyrosine kinase inhibitor
DG03162  EGFR inhibitor

Classification:
Anatomical Therapeutic Chemical (ATC) classification > L ANTINEOPLASTIC AND IMMUNOMODULATING AGENTS > L01 ANTINEOPLASTIC AGENTS > L01E PROTEIN KINASE INHIBITORS > L01EB Epidermal growth factor receptor (EGFR) tyrosine kinase inhibitors > L01EB06 Olmutinib
Drug groups > Antineoplastic > DG01918  Tyrosine kinase inhibitor > DG01917  Receptor tyrosine kinase inhibitor > DG03162  EGFR inhibitor > DG02916  Olmutinib
Target-based classification of drugs > Protein kinases > Receptor tyrosine kinases (RTK) > EGFR family > EGFR

Comment:
ATC code: L01EB06
Chemical structure group: DG02916

Cross-references:
CAS: 1842366-97-5
PubChem: 376219039
